MNXR115659: acetate CoA-transferase

Reaction: acetyl-CoA + a 2,3,4-saturated fatty acid = acetate + a 2,3,4-saturated fatty acyl CoA
Not balanced or not checked.
EC numbers: 2.8.3.8 (acetate CoA-transferase)

The same reaction in each source database:
- MetaCyc ACECOATRANS-RXN: a 2,3,4-saturated fatty acyl CoA + acetate => a 2,3,4-saturated fatty acid + acetyl-CoA
